Ribonucleotides (part 4 of 4)
Homo sapiens, Comparative Toxicogenomics Database, MeSH D012265

- RRP1B protein binds to Ribonucleotides (PMID 30528433)
- RRP36 protein binds to Ribonucleotides (PMID 30528433)
- RRP7A protein binds to Ribonucleotides (PMID 30528433)
- RRP8 protein binds to Ribonucleotides (PMID 30528433)
- RRP9 protein binds to Ribonucleotides (PMID 30528433)
- RRS1 protein binds to Ribonucleotides (PMID 30528433)
- RSF1 protein binds to Ribonucleotides (PMID 30528433)
- RSL1D1 protein binds to Ribonucleotides (PMID 30528433)
- RTCB protein binds to Ribonucleotides (PMID 30528433)
- RTF1 protein binds to Ribonucleotides (PMID 30528433)
- RTFDC1 protein binds to Ribonucleotides (PMID 30528433)
- RTN4RL2 protein binds to Ribonucleotides (PMID 30528433)
- RUVBL1 protein binds to Ribonucleotides (PMID 30528433)
- RUVBL2 protein binds to Ribonucleotides (PMID 30528433)
- S100A16 protein binds to Ribonucleotides (PMID 30528433)
- S100A4 protein binds to Ribonucleotides (PMID 30528433)
- S100A7 protein binds to Ribonucleotides (PMID 30528433)
- S100A8 protein binds to Ribonucleotides (PMID 30528433)
- S100A9 protein binds to Ribonucleotides (PMID 30528433)
- SACM1L protein binds to Ribonucleotides (PMID 30528433)
- SAFB protein binds to Ribonucleotides (PMID 30528433)
- SAFB2 protein binds to Ribonucleotides (PMID 30528433)
- SAMD4B protein binds to Ribonucleotides (PMID 30528433)
- SAP18 protein binds to Ribonucleotides (PMID 30528433)
- SAR1A protein binds to Ribonucleotides (PMID 30528433)
- SARNP protein binds to Ribonucleotides (PMID 30528433)
- SARS1 protein binds to Ribonucleotides (PMID 30528433)
- SARS2 protein binds to Ribonucleotides (PMID 30528433)
- SART1 protein binds to Ribonucleotides (PMID 30528433)
- SART3 protein binds to Ribonucleotides (PMID 30528433)
- SBDS protein binds to Ribonucleotides (PMID 30528433)
- SCAF1 protein binds to Ribonucleotides (PMID 30528433)
- SCAF11 protein binds to Ribonucleotides (PMID 30528433)
- SCAF4 protein binds to Ribonucleotides (PMID 30528433)
- sodium arsenite promotes the reaction [SCAF4 protein binds to Ribonucleotides] (PMID 30528433)
- SCAF8 protein binds to Ribonucleotides (PMID 30528433)
- SCAPER protein binds to Ribonucleotides (PMID 30528433)
- SCARB2 protein binds to Ribonucleotides (PMID 30528433)
- SCD protein binds to Ribonucleotides (PMID 30528433)
- SCYL1 protein binds to Ribonucleotides (PMID 30528433)
- SDAD1 protein binds to Ribonucleotides (PMID 30528433)
- SDC4 protein binds to Ribonucleotides (PMID 30528433)
- SDHA protein binds to Ribonucleotides (PMID 30528433)
- SEC16A protein binds to Ribonucleotides (PMID 30528433)
- SEC22B protein binds to Ribonucleotides (PMID 30528433)
- SEC61A1 protein binds to Ribonucleotides (PMID 30528433)
- SEC61B protein binds to Ribonucleotides (PMID 30528433)
- SEC63 protein binds to Ribonucleotides (PMID 30528433)
- SECISBP2 protein binds to Ribonucleotides (PMID 30528433)
- SECISBP2L protein binds to Ribonucleotides (PMID 30528433)
- SEH1L protein binds to Ribonucleotides (PMID 30528433)
- SELENBP1 protein binds to Ribonucleotides (PMID 30528433)
- SEMG1 protein binds to Ribonucleotides (PMID 30528433)
- SEPTIN11 protein binds to Ribonucleotides (PMID 30528433)
- SEPTIN9 protein binds to Ribonucleotides (PMID 30528433)
- SERBP1 protein binds to Ribonucleotides (PMID 30528433)
- sodium arsenite inhibits the reaction [SERBP1 protein binds to Ribonucleotides] (PMID 30528433)
- SERPINB5 protein binds to Ribonucleotides (PMID 30528433)
- SERPINB6 protein binds to Ribonucleotides (PMID 30528433)
- SERPINH1 protein binds to Ribonucleotides (PMID 30528433)
- SET protein binds to Ribonucleotides (PMID 30528433)
- SETD1A protein binds to Ribonucleotides (PMID 30528433)
- SETD2 protein binds to Ribonucleotides (PMID 30528433)
- SETD3 protein binds to Ribonucleotides (PMID 30528433)
- SEZ6L2 protein binds to Ribonucleotides (PMID 30528433)
- SF1 protein binds to Ribonucleotides (PMID 30528433)
- SF3A1 protein binds to Ribonucleotides (PMID 30528433)
- SF3A2 protein binds to Ribonucleotides (PMID 30528433)
- SF3A3 protein binds to Ribonucleotides (PMID 30528433)
- SF3B1 protein binds to Ribonucleotides (PMID 30528433)
- SF3B2 protein binds to Ribonucleotides (PMID 30528433)
- SF3B3 protein binds to Ribonucleotides (PMID 30528433)
- SF3B4 protein binds to Ribonucleotides (PMID 30528433)
- SF3B6 protein binds to Ribonucleotides (PMID 30528433)
- SFPQ protein binds to Ribonucleotides (PMID 30528433)
- SH3GL1 protein binds to Ribonucleotides (PMID 30528433)
- SHFL protein binds to Ribonucleotides (PMID 30528433)
- SHMT2 protein binds to Ribonucleotides (PMID 30528433)
- SIGIRR protein binds to Ribonucleotides (PMID 30528433)
- SKIC2 protein binds to Ribonucleotides (PMID 30528433)
- SKIV2L2 protein binds to Ribonucleotides (PMID 30528433)
- SLBP protein binds to Ribonucleotides (PMID 30528433)
- SLC12A2 protein binds to Ribonucleotides (PMID 30528433)
- SLC12A4 protein binds to Ribonucleotides (PMID 30528433)
- SLC12A7 protein binds to Ribonucleotides (PMID 30528433)
- SLC12A9 protein binds to Ribonucleotides (PMID 30528433)
- SLC16A1 protein binds to Ribonucleotides (PMID 30528433)
- SLC1A4 protein binds to Ribonucleotides (PMID 30528433)
- SLC1A5 protein binds to Ribonucleotides (PMID 30528433)
- SLC25A3 protein binds to Ribonucleotides (PMID 30528433)
- SLC3A2 protein binds to Ribonucleotides (PMID 30528433)
- SLC44A2 protein binds to Ribonucleotides (PMID 30528433)
- SLC4A2 protein binds to Ribonucleotides (PMID 30528433)
- SLC4A7 protein binds to Ribonucleotides (PMID 30528433)
- SLC6A15 protein binds to Ribonucleotides (PMID 30528433)
- SLC7A2 protein binds to Ribonucleotides (PMID 30528433)
- SLFN11 protein binds to Ribonucleotides (PMID 30528433)
- SLIRP protein binds to Ribonucleotides (PMID 30528433)
- SLK protein binds to Ribonucleotides (PMID 30528433)
- SLTM protein binds to Ribonucleotides (PMID 30528433)
- SLU7 protein binds to Ribonucleotides (PMID 30528433)
- SLX9 protein binds to Ribonucleotides (PMID 30528433)
- SMAP protein binds to Ribonucleotides (PMID 30528433)
- SMARCA4 protein binds to Ribonucleotides (PMID 30528433)
- SMARCA5 protein binds to Ribonucleotides (PMID 30528433)
- SMC1A protein binds to Ribonucleotides (PMID 30528433)
- SMC2 protein binds to Ribonucleotides (PMID 30528433)
- SMC3 protein binds to Ribonucleotides (PMID 30528433)
- SMC4 protein binds to Ribonucleotides (PMID 30528433)
- SMNDC1 protein binds to Ribonucleotides (PMID 30528433)
- SMPD4 protein binds to Ribonucleotides (PMID 30528433)
- SMU1 protein binds to Ribonucleotides (PMID 30528433)
- SNAPC4 protein binds to Ribonucleotides (PMID 30528433)
- SND1 protein binds to Ribonucleotides (PMID 30528433)
- sodium arsenite inhibits the reaction [SND1 protein binds to Ribonucleotides] (PMID 30528433)
- SNRNP200 protein binds to Ribonucleotides (PMID 30528433)
- SNRNP27 protein binds to Ribonucleotides (PMID 30528433)
- SNRNP40 protein binds to Ribonucleotides (PMID 30528433)
- SNRNP70 protein binds to Ribonucleotides (PMID 30528433)
- SNRPA protein binds to Ribonucleotides (PMID 30528433)
- SNRPA1 protein binds to Ribonucleotides (PMID 30528433)
- SNRPB protein binds to Ribonucleotides (PMID 30528433)
- SNRPB2 protein binds to Ribonucleotides (PMID 30528433)
- SNRPD1 protein binds to Ribonucleotides (PMID 30528433)
- SNRPD2 protein binds to Ribonucleotides (PMID 30528433)
- SNRPD3 protein binds to Ribonucleotides (PMID 30528433)
- SNRPG protein binds to Ribonucleotides (PMID 30528433)
- SNU13 protein binds to Ribonucleotides (PMID 30528433)
- SNW1 protein binds to Ribonucleotides (PMID 30528433)
- SON protein binds to Ribonucleotides (PMID 30528433)
- SORL1 protein binds to Ribonucleotides (PMID 30528433)
- SPAG9 protein binds to Ribonucleotides (PMID 30528433)
- SPART protein binds to Ribonucleotides (PMID 30528433)
- sodium arsenite inhibits the reaction [SPATS2 protein binds to Ribonucleotides] (PMID 30528433)
- SPATS2 protein binds to Ribonucleotides (PMID 30528433)
- SPATS2L protein binds to Ribonucleotides (PMID 30528433)
- SPCS2 protein binds to Ribonucleotides (PMID 30528433)
- SPECC1L protein binds to Ribonucleotides (PMID 30528433)
- SPEN protein binds to Ribonucleotides (PMID 30528433)
- SPOUT1 protein binds to Ribonucleotides (PMID 30528433)
- SPTAN1 protein binds to Ribonucleotides (PMID 30528433)
- SPTBN1 protein binds to Ribonucleotides (PMID 30528433)
- SPTY2D1 protein binds to Ribonucleotides (PMID 30528433)
- SRBD1 protein binds to Ribonucleotides (PMID 30528433)
- SRCAP protein binds to Ribonucleotides (PMID 30528433)
- SREK1 protein binds to Ribonucleotides (PMID 30528433)
- SRFBP1 protein binds to Ribonucleotides (PMID 30528433)
- SRP14 protein binds to Ribonucleotides (PMID 30528433)
- SRP19 protein binds to Ribonucleotides (PMID 30528433)
- SRP54 protein binds to Ribonucleotides (PMID 30528433)
- SRP68 protein binds to Ribonucleotides (PMID 30528433)
- SRP72 protein binds to Ribonucleotides (PMID 30528433)
- SRP9 protein binds to Ribonucleotides (PMID 30528433)
- SRPK1 protein binds to Ribonucleotides (PMID 30528433)
- sodium arsenite inhibits the reaction [SRPK2 protein binds to Ribonucleotides] (PMID 30528433)
- SRPK2 protein binds to Ribonucleotides (PMID 30528433)
- SRPRA protein binds to Ribonucleotides (PMID 30528433)
- SRPRB protein binds to Ribonucleotides (PMID 30528433)
- SRRM1 protein binds to Ribonucleotides (PMID 30528433)
- SRRM2 protein binds to Ribonucleotides (PMID 30528433)
- SRRT protein binds to Ribonucleotides (PMID 30528433)
- SRSF1 protein binds to Ribonucleotides (PMID 30528433)
- SRSF10 protein binds to Ribonucleotides (PMID 30528433)
- SRSF11 protein binds to Ribonucleotides (PMID 30528433)
- SRSF12 protein binds to Ribonucleotides (PMID 30528433)
- SRSF3 protein binds to Ribonucleotides (PMID 30528433)
- SRSF5 protein binds to Ribonucleotides (PMID 30528433)
- SRSF6 protein binds to Ribonucleotides (PMID 30528433)
- SRSF7 protein binds to Ribonucleotides (PMID 30528433)
- SRSF9 protein binds to Ribonucleotides (PMID 30528433)
- SSB protein binds to Ribonucleotides (PMID 30528433)
- SSBP1 protein binds to Ribonucleotides (PMID 30528433)
- SSR1 protein binds to Ribonucleotides (PMID 30528433)
- STAG2 protein binds to Ribonucleotides (PMID 30528433)
- STARD9 protein binds to Ribonucleotides (PMID 30528433)
- STAT3 protein binds to Ribonucleotides (PMID 30528433)
- STAU1 protein binds to Ribonucleotides (PMID 30528433)
- STAU2 protein binds to Ribonucleotides (PMID 30528433)
- STIM1 protein binds to Ribonucleotides (PMID 30528433)
- STIP1 protein binds to Ribonucleotides (PMID 30528433)
- STOM protein binds to Ribonucleotides (PMID 30528433)
- STRAP protein binds to Ribonucleotides (PMID 30528433)
- STRBP protein binds to Ribonucleotides (PMID 30528433)
- STT3A protein binds to Ribonucleotides (PMID 30528433)
- SUB1 protein binds to Ribonucleotides (PMID 30528433)
- SUGP1 protein binds to Ribonucleotides (PMID 30528433)
- SUGP2 protein binds to Ribonucleotides (PMID 30528433)
- SUN1 protein binds to Ribonucleotides (PMID 30528433)
- SUPT16H protein binds to Ribonucleotides (PMID 30528433)
- SUPT5H protein binds to Ribonucleotides (PMID 30528433)
- SUPT6H protein binds to Ribonucleotides (PMID 30528433)
- SUPV3L1 protein binds to Ribonucleotides (PMID 30528433)
- SURF2 protein binds to Ribonucleotides (PMID 30528433)
- SURF6 protein binds to Ribonucleotides (PMID 30528433)
- SUSD5 protein binds to Ribonucleotides (PMID 30528433)
- SYF2 protein binds to Ribonucleotides (PMID 30528433)
- SYNCRIP protein binds to Ribonucleotides (PMID 30528433)
- SYNE2 protein binds to Ribonucleotides (PMID 30528433)
- TACO1 protein binds to Ribonucleotides (PMID 30528433)
- TAF15 protein binds to Ribonucleotides (PMID 30528433)
- TAGLN protein binds to Ribonucleotides (PMID 30528433)
- TAGLN2 protein binds to Ribonucleotides (PMID 30528433)
- TAOK3 protein binds to Ribonucleotides (PMID 30528433)
- TAP1 protein binds to Ribonucleotides (PMID 30528433)
- TARBP2 protein binds to Ribonucleotides (PMID 30528433)
- TARDBP protein binds to Ribonucleotides (PMID 30528433)
- TARS1 protein binds to Ribonucleotides (PMID 30528433)
- TATDN1 protein binds to Ribonucleotides (PMID 30528433)
- TBC1D31 protein binds to Ribonucleotides (PMID 30528433)
- TBC1D9B protein binds to Ribonucleotides (PMID 30528433)
- TBL2 protein binds to Ribonucleotides (PMID 30528433)
- TBL3 protein binds to Ribonucleotides (PMID 30528433)
- TBRG4 protein binds to Ribonucleotides (PMID 30528433)
- TCEA1 protein binds to Ribonucleotides (PMID 30528433)
- TCERG1 protein binds to Ribonucleotides (PMID 30528433)
- TCF25 protein binds to Ribonucleotides (PMID 30528433)
- TCOF1 protein binds to Ribonucleotides (PMID 30528433)
- TCP1 protein binds to Ribonucleotides (PMID 30528433)
- TDRD3 protein binds to Ribonucleotides (PMID 30528433)
- TEFM protein binds to Ribonucleotides (PMID 30528433)
- TEX10 protein binds to Ribonucleotides (PMID 30528433)
- TFAM protein binds to Ribonucleotides (PMID 30528433)
- TFB1M protein binds to Ribonucleotides (PMID 30528433)
- TFB2M protein binds to Ribonucleotides (PMID 30528433)
- TFRC protein binds to Ribonucleotides (PMID 30528433)
- TGOLN2 protein binds to Ribonucleotides (PMID 30528433)
- THADA protein binds to Ribonucleotides (PMID 30528433)
- THOC2 protein binds to Ribonucleotides (PMID 30528433)
- THRAP3 protein binds to Ribonucleotides (PMID 30528433)
- THUMPD1 protein binds to Ribonucleotides (PMID 30528433)
- TIA1 protein binds to Ribonucleotides (PMID 30528433)
- TIAL1 protein binds to Ribonucleotides (PMID 30528433)
- TIMM44 protein binds to Ribonucleotides (PMID 30528433)
- TJP1 protein binds to Ribonucleotides (PMID 30528433)
- TKT protein binds to Ribonucleotides (PMID 30528433)
- TLN1 protein binds to Ribonucleotides (PMID 30528433)
- TM9SF2 protein binds to Ribonucleotides (PMID 30528433)
- TM9SF3 protein binds to Ribonucleotides (PMID 30528433)
- TMA16 protein binds to Ribonucleotides (PMID 30528433)
- TMA7 protein binds to Ribonucleotides (PMID 30528433)
- TMED10 protein binds to Ribonucleotides (PMID 30528433)
- TMEM106B protein binds to Ribonucleotides (PMID 30528433)
- TMEM131 protein binds to Ribonucleotides (PMID 30528433)
- TMEM131L protein binds to Ribonucleotides (PMID 30528433)
- TMEM165 protein binds to Ribonucleotides (PMID 30528433)
- TMEM214 protein binds to Ribonucleotides (PMID 30528433)
- TMEM237 protein binds to Ribonucleotides (PMID 30528433)
- TMEM63B protein binds to Ribonucleotides (PMID 30528433)
- TMEM87A protein binds to Ribonucleotides (PMID 30528433)
- TMPO protein binds to Ribonucleotides (PMID 30528433)
- TMSB4X protein binds to Ribonucleotides (PMID 30528433)
- TMTC3 protein binds to Ribonucleotides (PMID 30528433)
- TNPO1 protein binds to Ribonucleotides (PMID 30528433)
- TNPO3 protein binds to Ribonucleotides (PMID 30528433)
- TNRC6B protein binds to Ribonucleotides (PMID 30528433)
- TOE1 protein binds to Ribonucleotides (PMID 30528433)
- TOP1 protein binds to Ribonucleotides (PMID 30528433)
- TOP2A protein binds to Ribonucleotides (PMID 30528433)
- TOP2B protein binds to Ribonucleotides (PMID 30528433)
- TOP3B protein binds to Ribonucleotides (PMID 30528433)
- TOR4A protein binds to Ribonucleotides (PMID 30528433)
- TP53 protein binds to Ribonucleotides (PMID 30528433)
- sodium arsenite promotes the reaction [TP53BP1 protein binds to Ribonucleotides] (PMID 30528433)
- TP53BP1 protein binds to Ribonucleotides (PMID 30528433)
- TPBG protein binds to Ribonucleotides (PMID 30528433)
- TPM4 protein binds to Ribonucleotides (PMID 30528433)
- TPP2 protein binds to Ribonucleotides (PMID 30528433)
- TPR protein binds to Ribonucleotides (PMID 30528433)
- TPX2 protein binds to Ribonucleotides (PMID 30528433)
- TRA2B protein binds to Ribonucleotides (PMID 30528433)
- TRAM1 protein binds to Ribonucleotides (PMID 30528433)
- TRAP1 protein binds to Ribonucleotides (PMID 30528433)
- TRIM25 protein binds to Ribonucleotides (PMID 30528433)
- TRIM26 protein binds to Ribonucleotides (PMID 30528433)
- TRIM28 protein binds to Ribonucleotides (PMID 30528433)
- TRIM33 protein binds to Ribonucleotides (PMID 30528433)
- TRIM56 protein binds to Ribonucleotides (PMID 30528433)
- TRIO protein binds to Ribonucleotides (PMID 30528433)
- TRIP12 protein binds to Ribonucleotides (PMID 30528433)
- TRIP6 protein binds to Ribonucleotides (PMID 30528433)
- TRIR protein binds to Ribonucleotides (PMID 30528433)
- TRMT1 protein binds to Ribonucleotides (PMID 30528433)
- TRMT10C protein binds to Ribonucleotides (PMID 30528433)
- TRMT1L protein binds to Ribonucleotides (PMID 30528433)
- TRMT6 protein binds to Ribonucleotides (PMID 30528433)
- TRMT61A protein binds to Ribonucleotides (PMID 30528433)
- TRMT61B protein binds to Ribonucleotides (PMID 30528433)
- TRNAU1AP protein binds to Ribonucleotides (PMID 30528433)
- TROVE2 protein binds to Ribonucleotides (PMID 30528433)
- TRRAP protein binds to Ribonucleotides (PMID 30528433)
- TRUB1 protein binds to Ribonucleotides (PMID 30528433)
- TRUB2 protein binds to Ribonucleotides (PMID 30528433)
- TSFM protein binds to Ribonucleotides (PMID 30528433)
- TSN protein binds to Ribonucleotides (PMID 30528433)
- TSNAX protein binds to Ribonucleotides (PMID 30528433)
- TSPYL1 protein binds to Ribonucleotides (PMID 30528433)
- TSPYL5 protein binds to Ribonucleotides (PMID 30528433)
- TSR1 protein binds to Ribonucleotides (PMID 30528433)
- sodium arsenite inhibits the reaction [TSR3 protein binds to Ribonucleotides] (PMID 30528433)
- TSR3 protein binds to Ribonucleotides (PMID 30528433)
- TTF1 protein binds to Ribonucleotides (PMID 30528433)
- TTF2 protein binds to Ribonucleotides (PMID 30528433)
- TTK protein binds to Ribonucleotides (PMID 30528433)
- TTLL12 protein binds to Ribonucleotides (PMID 30528433)
- TTN protein binds to Ribonucleotides (PMID 30528433)
- TUBA1C protein binds to Ribonucleotides (PMID 30528433)
- TUBB protein binds to Ribonucleotides (PMID 30528433)
- TUFM protein binds to Ribonucleotides (PMID 30528433)
- TUT4 protein binds to Ribonucleotides (PMID 30528433)
- TWF2 protein binds to Ribonucleotides (PMID 30528433)
- TWISTNB protein binds to Ribonucleotides (PMID 30528433)
- TXLNA protein binds to Ribonucleotides (PMID 30528433)
- TXLNG protein binds to Ribonucleotides (PMID 30528433)
- TXN protein binds to Ribonucleotides (PMID 30528433)
- TXNIP protein binds to Ribonucleotides (PMID 30528433)
- TXNRD1 protein binds to Ribonucleotides (PMID 30528433)
- U2AF1 protein binds to Ribonucleotides (PMID 30528433)
- U2AF2 protein binds to Ribonucleotides (PMID 30528433)
- U2SURP protein binds to Ribonucleotides (PMID 30528433)
- UBA1 protein binds to Ribonucleotides (PMID 30528433)
- UBA52 protein binds to Ribonucleotides (PMID 30528433)
- UBAP2 protein binds to Ribonucleotides (PMID 30528433)
- UBAP2L protein binds to Ribonucleotides (PMID 30528433)
- UBE2L3 protein binds to Ribonucleotides (PMID 30528433)
- UBE2O protein binds to Ribonucleotides (PMID 30528433)
- UBE2T protein binds to Ribonucleotides (PMID 30528433)
- UBR1 protein binds to Ribonucleotides (PMID 30528433)
- UBR4 protein binds to Ribonucleotides (PMID 30528433)
- UBR5 protein binds to Ribonucleotides (PMID 30528433)
- UBTF protein binds to Ribonucleotides (PMID 30528433)
- UFL1 protein binds to Ribonucleotides (PMID 30528433)
- UFM1 protein binds to Ribonucleotides (PMID 30528433)
- UNK protein binds to Ribonucleotides (PMID 30528433)
- sodium arsenite inhibits the reaction [UPF1 protein binds to Ribonucleotides] (PMID 30528433)
- UPF1 protein binds to Ribonucleotides (PMID 30528433)
- UPF2 protein binds to Ribonucleotides (PMID 30528433)
- UPF3B protein binds to Ribonucleotides (PMID 30528433)
- URB1 protein binds to Ribonucleotides (PMID 30528433)
- URB2 protein binds to Ribonucleotides (PMID 30528433)
- USO1 protein binds to Ribonucleotides (PMID 30528433)
- sodium arsenite inhibits the reaction [USP10 protein binds to Ribonucleotides] (PMID 30528433)
- USP10 protein binds to Ribonucleotides (PMID 30528433)
- USP24 protein binds to Ribonucleotides (PMID 30528433)
- USP36 protein binds to Ribonucleotides (PMID 30528433)
- USP7 protein binds to Ribonucleotides (PMID 30528433)
- USP8 protein binds to Ribonucleotides (PMID 30528433)
- USP9X protein binds to Ribonucleotides (PMID 30528433)
- UTP11 protein binds to Ribonucleotides (PMID 30528433)
- UTP14A protein binds to Ribonucleotides (PMID 30528433)
- UTP15 protein binds to Ribonucleotides (PMID 30528433)
- UTP18 protein binds to Ribonucleotides (PMID 30528433)
- UTP20 protein binds to Ribonucleotides (PMID 30528433)
- UTP23 protein binds to Ribonucleotides (PMID 30528433)
- UTP3 protein binds to Ribonucleotides (PMID 30528433)
- UTP4 protein binds to Ribonucleotides (PMID 30528433)
- UTP6 protein binds to Ribonucleotides (PMID 30528433)
- VAMP7 protein binds to Ribonucleotides (PMID 30528433)
- VAPA protein binds to Ribonucleotides (PMID 30528433)
- sodium arsenite promotes the reaction [VAPB protein binds to Ribonucleotides] (PMID 30528433)
- VAPB protein binds to Ribonucleotides (PMID 30528433)
- VARS1 protein binds to Ribonucleotides (PMID 30528433)
- VCL protein binds to Ribonucleotides (PMID 30528433)
- VCP protein binds to Ribonucleotides (PMID 30528433)
- VDAC1 protein binds to Ribonucleotides (PMID 30528433)
- VDAC2 protein binds to Ribonucleotides (PMID 30528433)
- VDAC3 protein binds to Ribonucleotides (PMID 30528433)
- VIM protein binds to Ribonucleotides (PMID 30528433)
- VIRMA protein binds to Ribonucleotides (PMID 30528433)
- VTA1 protein binds to Ribonucleotides (PMID 30528433)
- WBP11 protein binds to Ribonucleotides (PMID 30528433)
- WDR1 protein binds to Ribonucleotides (PMID 30528433)
- WDR3 protein binds to Ribonucleotides (PMID 30528433)
- WDR33 protein binds to Ribonucleotides (PMID 30528433)
- WDR36 protein binds to Ribonucleotides (PMID 30528433)
- WDR43 protein binds to Ribonucleotides (PMID 30528433)
- WDR44 protein binds to Ribonucleotides (PMID 30528433)
- WDR46 protein binds to Ribonucleotides (PMID 30528433)
- WDR6 protein binds to Ribonucleotides (PMID 30528433)
- WDR75 protein binds to Ribonucleotides (PMID 30528433)
- WNK1 protein binds to Ribonucleotides (PMID 30528433)
- XBP1 protein binds to Ribonucleotides (PMID 30528433)
- XPO1 protein binds to Ribonucleotides (PMID 30528433)
- XPO5 protein binds to Ribonucleotides (PMID 30528433)
- XPO7 protein binds to Ribonucleotides (PMID 30528433)
- XPOT protein binds to Ribonucleotides (PMID 30528433)
- XRCC5 protein binds to Ribonucleotides (PMID 30528433)
- XRCC6 protein binds to Ribonucleotides (PMID 30528433)
- XRN1 protein binds to Ribonucleotides (PMID 30528433)
- XRN2 protein binds to Ribonucleotides (PMID 30528433)
- YARS1 protein binds to Ribonucleotides (PMID 30528433)
- YARS2 protein binds to Ribonucleotides (PMID 30528433)
- YBX1 protein binds to Ribonucleotides (PMID 30528433)
- YBX2 protein binds to Ribonucleotides (PMID 30528433)
- YBX3 protein binds to Ribonucleotides (PMID 30528433)
- YKT6 protein binds to Ribonucleotides (PMID 30528433)
- YLPM1 protein binds to Ribonucleotides (PMID 30528433)
- YTHDC1 protein binds to Ribonucleotides (PMID 30528433)
- YTHDC2 protein binds to Ribonucleotides (PMID 30528433)
- YTHDF1 protein binds to Ribonucleotides (PMID 30528433)
- YTHDF2 protein binds to Ribonucleotides (PMID 30528433)
- YTHDF3 protein binds to Ribonucleotides (PMID 30528433)
- YWHAQ protein binds to Ribonucleotides (PMID 30528433)
- YWHAZ protein binds to Ribonucleotides (PMID 30528433)
- ZC3H10 protein binds to Ribonucleotides (PMID 30528433)
- sodium arsenite inhibits the reaction [ZC3H11A protein binds to Ribonucleotides] (PMID 30528433)
- ZC3H11A protein binds to Ribonucleotides (PMID 30528433)
- ZC3H13 protein binds to Ribonucleotides (PMID 30528433)
- ZC3H14 protein binds to Ribonucleotides (PMID 30528433)
- ZC3H15 protein binds to Ribonucleotides (PMID 30528433)
- ZC3H18 protein binds to Ribonucleotides (PMID 30528433)
- ZC3H4 protein binds to Ribonucleotides (PMID 30528433)
- ZC3H7A protein binds to Ribonucleotides (PMID 30528433)
- ZC3H7B protein binds to Ribonucleotides (PMID 30528433)
- ZC3H8 protein binds to Ribonucleotides (PMID 30528433)
- ZC3HAV1 protein binds to Ribonucleotides (PMID 30528433)
- ZC3HAV1L protein binds to Ribonucleotides (PMID 30528433)
- ZCCHC17 protein binds to Ribonucleotides (PMID 30528433)
- ZCCHC24 protein binds to Ribonucleotides (PMID 30528433)
- ZCCHC3 protein binds to Ribonucleotides (PMID 30528433)
- ZCCHC6 protein binds to Ribonucleotides (PMID 30528433)
- ZCCHC7 protein binds to Ribonucleotides (PMID 30528433)
- ZCCHC8 protein binds to Ribonucleotides (PMID 30528433)
- ZCCHC9 protein binds to Ribonucleotides (PMID 30528433)
- ZCRB1 protein binds to Ribonucleotides (PMID 30528433)
- ZDBF2 protein binds to Ribonucleotides (PMID 30528433)
- ZFC3H1 protein binds to Ribonucleotides (PMID 30528433)
- ZFP36L2 protein binds to Ribonucleotides (PMID 30528433)
- ZFR protein binds to Ribonucleotides (PMID 30528433)
- ZMAT5 protein binds to Ribonucleotides (PMID 30528433)
- ZMPSTE24 protein binds to Ribonucleotides (PMID 30528433)
- ZMYM4 protein binds to Ribonucleotides (PMID 30528433)
- ZMYND8 protein binds to Ribonucleotides (PMID 30528433)
- ZNF106 protein binds to Ribonucleotides (PMID 30528433)
- ZNF207 protein binds to Ribonucleotides (PMID 30528433)
- ZNF277 protein binds to Ribonucleotides (PMID 30528433)
- ZNF326 protein binds to Ribonucleotides (PMID 30528433)
- ZNF346 protein binds to Ribonucleotides (PMID 30528433)
- ZNF385A protein binds to Ribonucleotides (PMID 30528433)
- ZNF593 protein binds to Ribonucleotides (PMID 30528433)
- ZNF598 protein binds to Ribonucleotides (PMID 30528433)
- ZNF622 protein binds to Ribonucleotides (PMID 30528433)
- ZNF638 protein binds to Ribonucleotides (PMID 30528433)
- ZNF668 protein binds to Ribonucleotides (PMID 30528433)
- ZNF768 protein binds to Ribonucleotides (PMID 30528433)
- ZNF771 protein binds to Ribonucleotides (PMID 30528433)
- ZNFX1 protein binds to Ribonucleotides (PMID 30528433)
- ZRANB2 protein binds to Ribonucleotides (PMID 30528433)
- ZW10 protein binds to Ribonucleotides (PMID 30528433)
